MNXR130779: reaction in the MetaNetX namespace

Reaction: S-nitrosoglutathione (MNXM1095288) + NADH (MNXM10) + H(+) (MNXM1) = sulfinamide glutathione (MNXM164810) + NAD(+) (MNXM8)
Mass and charge balanced.
Compounds:
- S-nitrosoglutathione (MNXM1095288; chebi:145544), C10H15N4O7S, charge -1, SMILES [NH3+][C@@H](CCC(=O)N[C@@H](CSN=O)C(=O)NCC(=O)[O-])C(=O)[O-]
- NADH (MNXM10; chebi:57945), C21H27N7O14P2, charge -2, SMILES NC(=O)C1=CN([C@@H]2O[C@H](COP(=O)([O-])OP(=O)([O-])OC[C@H]3O[C@@H](N4C=NC5=C4N=CN=C5N)[C@H](O)[C@@H]3O)[C@@H](O)[C@H]2O)C=CC1
- H(+) (MNXM1; mnx:PROTON), H, charge 1, SMILES [H+]
- sulfinamide glutathione (MNXM164810; chebi:145547), C10H17N4O7S, charge -1, SMILES NS(=O)C[C@H](NC(=O)CC[C@H]([NH3+])C(=O)[O-])C(=O)NCC(=O)[O-]
- NAD(+) (MNXM8; chebi:57540), C21H26N7O14P2, charge -1, SMILES NC(=O)C1=CC=C[N+]([C@@H]2O[C@H](COP(=O)([O-])OP(=O)([O-])OC[C@H]3O[C@@H](N4C=NC5=C4N=CN=C5N)[C@H](O)[C@@H]3O)[C@@H](O)[C@H]2O)=C1
EC numbers: 1.1.1.1 (alcohol dehydrogenase); 1.14.12.17 (nitric oxide dioxygenase)

The same reaction in each source database:
- SABIO-RK 11768: NADH + S-Nitrosoglutathione = NAD+ + Glutathione sulfinamide
